# SNAI1 (snail family transcriptional repressor 1)

Organism: Homo sapiens
Source: PhosphoSitePlus regulatory sites

Modified sites with a known effect (23):
- S11 phosphorylation: SFLVRKPsDPNRKPN | function: activity, induced; protein degradation; acetylation; protein stabilization; molecular association, regulation; intracellular localization; activity, inhibited | process: carcinogenesis, induced; carcinogenesis, altered; cell growth, induced; transcription, induced; transcription, altered | protein binding: 14-3-3 sigma (induced); JUB (disrupted); HDAC1 (induced); LOXL3 (induced); SAP30 (induced); HDAC2 (induced) | note: induces deacetylation and HDAC activity induced; blocks EMT | PMID 19923321; 20940406; 22276203; 22791710
- S82 phosphorylation: ASLRLQEsPRVAELT | function: protein stabilization; intracellular localization | process: carcinogenesis, induced; cell motility, induced | PMID 23644467
- S92 phosphorylation: VAELTSLsDEDSGKG | function: protein degradation; molecular association, regulation; activity, inhibited | process: carcinogenesis, inhibited; transcription, inhibited; transcription, altered | protein binding: SAP30 (induced) | note: reqired for cell survival ; maintenance of epithelial phenotype, prevents EMT | PMID 19923321; 22562247
- S96 phosphorylation: TSLSDEDsGKGSQPP | function: protein degradation; ubiquitination; intracellular localization | process: cell motility, altered; transcription, altered | protein binding: FBW1B (induced) | note: Localization mediated by S107, S111, S115 and S119. | PMID 15448698; 15647282; 19004823
- K98 ubiquitylation: LSDEDSGkGSQPPSP | function: protein degradation | process: carcinogenesis, inhibited; cell motility, inhibited | PMID 29755680
- S100 phosphorylation: DEDSGKGsQPPSPPS | function: protein degradation; ubiquitination; intracellular localization | process: cell motility, altered; transcription, altered | protein binding: FBW1B (induced) | note: Localization mediated by S107, S111, S115 and S119. | PMID 15448698; 19004823
- S104 phosphorylation: GKGSQPPsPPSPAPS | function: activity, induced; protein degradation; protein stabilization; ubiquitination; intracellular localization | process: carcinogenesis, induced; cell motility, induced; transcription, altered | PMID 15647282; 19923321; 20305697; 23644467
- S107 phosphorylation: SQPPSPPsPAPSSFS | function: protein degradation; protein stabilization; molecular association, regulation; phosphorylation; enzymatic activity, induced; activity, induced; ubiquitination; intracellular localization | process: carcinogenesis, induced; cell motility, induced; cell motility, altered; transcription, induced; signaling pathway regulation; transcription, altered | protein binding: GSK3B (disrupted) | note: EGF signaling pathway; inhibits degradation of protein by supressing ubiquitination and inhibits the phosphorylation of S104 | PMID 15448698; 15647282; 19004823; 19923321; 20305697; 31209060
- S111 phosphorylation: SPPSPAPsSFSSTSV | function: intracellular localization | process: cell motility, altered; transcription, altered | note: Localization mediated by S107, S111, S115 and S119. | PMID 15448698; 19004823
- S112 O-GlcNAc: PPSPAPSsFSSTSVS | function: protein stabilization; phosphorylation | process: cell motility, induced; transcription, inhibited | note: transcriptional suppression of E-cadherin; inhibits O-phosphorylation;  induces cell migration and in vivo invasion | PMID 20959806
- S115 phosphorylation: PAPSSFSsTSVSSLE | function: intracellular localization | process: cell motility, altered; transcription, altered | note: Localization mediated by S107, S111, S115 and S119. | PMID 15448698; 19004823
- S119 phosphorylation: SFSSTSVsSLEAEAY | function: intracellular localization | process: cell motility, altered; transcription, altered | note: Localization mediated by S107, S111, S115 and S119. | PMID 15448698; 19004823
- K137 ubiquitylation: PGLGQVPkQLAQLSE | function: protein degradation | process: carcinogenesis, inhibited; cell motility, inhibited | PMID 29755680
- K146 acetylation: LAQLSEAkDLQARKA | function: protein degradation; molecular association, regulation; ubiquitination | process: carcinogenesis, induced | protein binding: BTRC (induced); FBXL14 (induced); BRD4 (induced) | note: BRD4 interacts with acetylated Snail to suppress its ubiquitination and degradation by competing with FBXL14 and BRD8 for binding to Snail1 | PMID 31311807
- K146 ubiquitylation: LAQLSEAkDLQARKA | function: protein degradation | process: carcinogenesis, inhibited; cell motility, inhibited | PMID 29755680
- K187 acetylation: CVCGTCGkAFSRPWL | domain zf-C2H2 | function: protein degradation; molecular association, regulation; ubiquitination | process: carcinogenesis, induced; transcription, induced | protein binding: BTRC (induced); FBXL14 (induced); BRD4 (induced) | note: BRD4 interacts with acetylated Snail to suppress its ubiquitination and degradation by competing with FBXL14 and BRD8 for binding to Snail1  ; regulates epithelial to mesenchymal transition (EMT) in lung cancer cells | PMID 28296173; 31311807
- T203 phosphorylation: QGHVRTHtGEKPFSC | function: activity, induced; protein stabilization; intracellular localization | process: cell cycle regulation; carcinogenesis, induced; cell motility, induced; cell growth, induced; cell motility, altered; transcription, induced; transcription, altered | PMID 21952048; 30800215; 34335956
- K206 ubiquitylation: VRTHTGEkPFSCPHC | function: protein stabilization | note: metastasis | PMID 28892081
- K234 sumoylation: LQTHSDVkKYQCQAC | function: molecular association, regulation; intracellular localization | process: carcinogenesis, induced; cell motility, induced; transcription, induced | protein binding: Jun (induced) | PMID 29228645
- K234 ubiquitylation: LQTHSDVkKYQCQAC | function: protein stabilization | note: metastasis | PMID 28892081
- K235 ubiquitylation: QTHSDVKkYQCQACA | function: protein stabilization | note: metastasis | PMID 28892081
- S246 phosphorylation: QACARTFsRMSLLHK | function: intracellular localization | process: carcinogenesis, induced; transcription, inhibited; transcription, altered | note: nuclear accumulation | PMID 15833848; 25125660; 28423359
- S249 phosphorylation: ARTFSRMsLLHKHQE | function: protein degradation; molecular association, regulation; ubiquitination | process: carcinogenesis, inhibited; signaling pathway regulation | protein binding: PAR3 (induced); BTRC (induced) | PMID 30804505

Protein type: C2H2-type zinc finger protein; Transcription factor
UniProt: O95863
